outflow tract valve development enabled by lef1, wnt4, wnt4b and strs Drer
GO-CAM causal activity model. Organism: Danio rerio.

Activities:
1. activity of lef1 [mutant phenotype: PMID 41645906]
   part of: outflow tract morphogenesis [PMID 41645906]

2. activity of wnt4 [genetic interaction, mutant phenotype: PMID 41645906]
   part of: outflow tract morphogenesis [PMID 41645906]

3. activity of wnt4b [genetic interaction, mutant phenotype: PMID 41645906]
   part of: outflow tract morphogenesis [PMID 41645906]

4. activity of strn [mutant phenotype: PMID 41645906]
   part of: outflow tract morphogenesis [PMID 41645906]

Gene products: lef1, strn, wnt4, wnt4b